ARHGDIB (Homo sapiens): relations recorded in PhosphoSitePlus

ARHGDIB has its phosphorylation controlled by ABL1 [PMID 15592455, 18180459, 19321744, 20562096, 23628362, 23874979 and 4 more]; PRKCA [PMID 22469974, 23749302, 31075185]; SRC [PMID 15592455, 18180459, 19321744, 20562096, 23628362, 23874979 and 4 more]; SYK [PMID 15592455, 18180459, 19321744, 20562096, 23628362, 23874979 and 3 more].